CellML model, repository CardiacModelling/ical-model-review: The functional role of cardiac T-tubules explored in a model of rat ventricular myocytes

Publication: PMID 16608703

This CellML model is known to run in both COR and PCEnv to recreate the published results. The units have been checked and they are consistent. This particular version of the CellML model was translated from the author's original Matlab code. It is a second variant of the published model which stabilises at 5Hz (the first stabilised at 1Hz). The only difference between these two variants are that some of the initial conditions vary.
Please note that this model is relatively stiff. If you run the model using the default COR settings, you will get a message that reads: "Problem with the CVODE integrator: at t=0.00170178, mxstep steps taken before reaching tout." This basically means that you have to increase the maximum number of steps which is, by default, set to 500. Such a value is sufficient for most ODE problems, but not for ODE problems that have very stiff ODEs, such as the current model. Anyway, you will see that the model runs fine if you increase the value to something like 5000. Note that you also need to set the maximum time step to a sensible value, i.e. the duration of the stimulus which is here 1 ms.
Regarding PCEnv, it uses a higher value than COR for the maximum number of steps, which is why the model will run in PCEnv without having to change this particular setting. Otherwise, like in COR there is a need to set the maximum time step to a sensible value. PCEnv uses a default value of 1 s for the Pasek model, which is clearly not small enough as can be seen when running the model for 10 s. If one uses 0.001 s, then everything is fine.
ABSTRACT: The morphology of the cardiac transverse-axial tubular system (TATS) has been known for decades, but its function has received little attention. To explore the possible role of this system in the physiological modulation of electrical and contractile activity, we have developed a mathematical model of rat ventricular cardiomyocytes in which the TATS is described as a single compartment. The geometrical characteristics of the TATS, the biophysical characteristics of ion transporters and their distribution between surface and tubular membranes were based on available experimental data. Biophysically realistic values of mean access resistance to the tubular lumen and time constants for ion exchange with the bulk extracellular solution were included. The fraction of membrane in the TATS was set to 56%. The action potentials initiated in current-clamp mode are accompanied by transient K+ accumulation and transient Ca2+ depletion in the TATS lumen. The amplitude of these changes relative to external ion concentrations was studied at steady-state stimulation frequencies of 1-5Hz. Ca2+ depletion increased from 7 to 13.1% with stimulation frequency, while K+ accumulation decreased from 4.1 to 2.7%. These ionic changes (particularly Ca2+ depletion) implicated significant decrease of intracellular Ca2+ load at frequencies natural for rat heart.
The original paper reference is cited below:
The functional role of cardiac T-tubules explored in a model of rat ventricular myocytes, Michal Pasek, Jiri Simurda, and Georges Christe, 2006, Philosophical Transactions of The Royal Society A, 81, 3029-3051. PubMed ID: 16608703
Note that this model is based on a quantitative description of electrical activity of the rat ventricular myocyte proposed by Pandit et al. (2001), which has also been described in CellML and can be found in the CellML Model Respository.

Component model_parameters
  values: R = 8310 joule per kilomole kelvin, T = 295 kelvin, F = 96500 coulomb per mole, Nae = 140 millimolar, Cae = 1.2 millimolar, Ke = 5.4 millimolar, Rot = 83.33 ohm cm, radiust = 1.5e-05 cm, ptcm = 3e+07 per cm2, Smtot = 0.0001 cm2
  Vc = Smtot / 7850
  Vmyo = Vc * 0.585
  VSRup = Vc * 0.0315
  VSRrel = Vc * 0.0035
  Vd = Vc * 7.5e-05
  Sms = Smtot - 4400 * Vc
  Smt = Smtot - Sms
  pt = ptcm * Sms
  Lt = Smt / (2 * 3.14159 * radiust * pt)
  Vt = 3.14159 * radiust^2 * Lt * pt
  Cmt = Smt * 1
  Cms = Sms * 1
  Rst = Rot * Lt / 2 / (3.14159 * radiust^2 * pt)
Component i_circ
  i_circ = 1000 * (Vmt / Rst - Vms / Rst)
Component i_Stim
  values: stim_offset = 0 second, stim_period = 0.2 second, stim_duration = 0.001 second, stim_amplitude = 0.0052 microA
  past = floor(time / stim_period) * stim_period
  i_Stim = {stim_amplitude if time - past >= stim_offset and time - past <= stim_offset + stim_duration; otherwise 0}
Component membrane_permeabilities
  values: gNa = 10 milliS per cm2, fNat = 0.56, gKf = 0.0145 milliS per cm2, fKft = 0.56, gKst = 0.07 milliS per cm2, fKstt = 0.76, gK1 = 0.24 milliS per cm2, fK1t = 0.56, gKb = 0.00138 milliS per cm2, fKbt = 0.56, gKto = 0.35 milliS per cm2, fKtot = 0.56, gNab = 0.0008015 milliS per cm2, fNabt = 0.56, gCab = 0.000648 milliS per cm2, fCabt = 0.56, gCa = 0.00021 cm per second, fCat = 0.87, i_NaCa_max = 0.00018 microA per cm2, fNaCat = 0.81, i_NaK_max = 1 microA per cm2, fNaKt = 0.59, i_pCa_max = 0.85 microA per cm2, fpCat = 0.56
  gNas = gNa * (Sms + Smt) * (1 - fNat)
  gNat = gNa * (Sms + Smt) * fNat
  gKfs = gKf * (Sms + Smt) * (1 - fKft)
  gKft = gKf * (Sms + Smt) * fKft
  gKsts = gKst * (Sms + Smt) * (1 - fKstt)
  gKstt = gKst * (Sms + Smt) * fKstt
  gK1s = gK1 * (Sms + Smt) * (1 - fK1t)
  gK1t = gK1 * (Sms + Smt) * fK1t
  gKbs = gKb * (Sms + Smt) * (1 - fKbt)
  gKbt = gKb * (Sms + Smt) * fKbt
  gKtos = gKto * (Sms + Smt) * (1 - fKtot)
  gKtot = gKto * (Sms + Smt) * fKtot
  gNabs = gNab * (Sms + Smt) * (1 - fNabt)
  gNabt = gNab * (Sms + Smt) * fNabt
  gCabs = gCab * (Sms + Smt) * (1 - fCabt)
  gCabt = gCab * (Sms + Smt) * fCabt
  gCas = gCa * (Sms + Smt) * (1 - fCat)
  gCat = gCa * (Sms + Smt) * fCat
  i_NaCa_maxs = i_NaCa_max * (Sms + Smt) * (1 - fNaCat)
  i_NaCa_maxt = i_NaCa_max * (Sms + Smt) * fNaCat
  i_NaK_maxs = i_NaK_max * (Sms + Smt) * (1 - fNaKt)
  i_NaK_maxt = i_NaK_max * (Sms + Smt) * fNaKt
  i_pCa_maxs = i_pCa_max * (Sms + Smt) * (1 - fpCat)
  i_pCa_maxt = i_pCa_max * (Sms + Smt) * fpCat
Component i_Nas
  E_Nas = ln(Nae / Nai) * R * T / F
  i_Nas = gNas * m^3 * h * (Vms - ln((Nae + 0.12 * Ke) / (Nai + 0.12 * Ki)) * R * T / F)
Component i_Nas_m_gate
  values: m = 1.49565e-06
  alpha_m = 117.26 * (Vms + 59.3) / (1 - exp((-0.55) * (Vms + 59.3)))
  beta_m = 3800 * exp((-0.072) * (Vms + 61))
  d(m)/dtime = alpha_m * (1 - m) - beta_m * m
Component i_Nas_h_gate
  values: h = 0.589252
  alpha_h = 284.4 / (1 + exp(0.0812 * (Vms + 115.9)))
  beta_h = 18.77 * (Vms + 64.4) / (1 - exp((-0.22) * (Vms + 64.4)))
  d(h)/dtime = alpha_h * (1 - h) - beta_h * h
Component i_Nat
  E_Nat = ln(Nat / Nai) * R * T / F
  i_Nat = gNat * m^3 * h * (Vmt - ln((Nat + 0.12 * Kt) / (Nai + 0.12 * Ki)) * R * T / F)
Component i_Nat_m_gate
  values: m = 1.49565e-06
  alpha_m = 117.26 * (Vmt + 59.3) / (1 - exp((-0.55) * (Vmt + 59.3)))
  beta_m = 3800 * exp((-0.072) * (Vmt + 61))
  d(m)/dtime = alpha_m * (1 - m) - beta_m * m
Component i_Nat_h_gate
  values: h = 0.589249
  alpha_h = 284.4 / (1 + exp(0.0812 * (Vmt + 115.9)))
  beta_h = 18.77 * (Vmt + 64.4) / (1 - exp((-0.22) * (Vmt + 64.4)))
  d(h)/dtime = alpha_h * (1 - h) - beta_h * h
Component i_Cas
  values: Co = 2.22926e-06, C1 = 0.999943, C2 = 0.999947, tauCcast = 0.009 second, Ccast = 0.00965619
  E_Cas = ln(Cae / Cai) * R * T / (2 * F)
  Coinf = 1 / (1 + exp((-(Vms + 15.3)) / 5))
  tauCo = 0.00025 + 0.00305 * exp((-0.0045) * (Vms + 7)^2) + 0.00105 * exp((-0.002) * (Vms - 18)^2)
  C1inf = 1 / (1 + exp((Vms + 26.7) / 5.4))
  tauC1 = 0.105 * exp(-((Vms + 45) / 12)^2) + 0.04 / (1 + exp((-Vms + 25) / 25)) + 0.015 / (1 + exp((Vms + 75) / 25))
  C2inf = C1inf
  tauC2 = 0.041 * exp(-((Vms + 47) / 12)^2) + 0.08 / (1 + exp((-(Vms + 55)) / 5)) + 0.015 / (1 + exp((Vms + 75) / 25))
  Ccastinf = 1 / (1 + Cass / 0.01)
  d(C1)/dtime = (C1inf - C1) / tauC1
  d(C2)/dtime = (C2inf - C2) / tauC2
  d(Co)/dtime = (Coinf - Co) / tauCo
  d(Ccast)/dtime = (Ccastinf - Ccast) / tauCcast
  open_prob = Co * ((0.9 + Ccast / 10) * C1 + (0.1 - Ccast / 10) * C2)
  driving_term_ghk = 4 * Vms * F^2 / (R * T) * (Cass * exp(2 * Vms * F / (R * T)) - 0.341 * Cae) / (exp(2 * Vms * F / (R * T)) - 1)
  i_Cas = gCas * driving_term_ghk * open_prob
Component i_Cat
  values: Co = 2.22927e-06, C1 = 0.999943, C2 = 0.999947, tauCcast = 0.009 second, Ccast = 0.965619
  E_Cat = ln(Cat / Cai) * R * T / (2 * F)
  Coinf = 1 / (1 + exp((-(Vmt + 15.3)) / 5))
  tauCo = 0.00025 + 0.00305 * exp((-0.0045) * (Vmt + 7)^2) + 0.00105 * exp((-0.002) * (Vmt - 18)^2)
  C1inf = 1 / (1 + exp((Vmt + 26.7) / 5.4))
  tauC1 = 0.105 * exp(-((Vmt + 45) / 12)^2) + 0.04 / (1 + exp((-Vmt + 25) / 25)) + 0.015 / (1 + exp((Vmt + 75) / 25))
  C2inf = C1inf
  tauC2 = 0.041 * exp(-((Vmt + 47) / 12)^2) + 0.08 / (1 + exp((-(Vmt + 55)) / 5)) + 0.015 / (1 + exp((Vmt + 75) / 25))
  Ccastinf = 1 / (1 + Cass / 0.01)
  d(C1)/dtime = (C1inf - C1) / tauC1
  d(C2)/dtime = (C2inf - C2) / tauC2
  d(Co)/dtime = (Coinf - Co) / tauCo
  d(Ccast)/dtime = (Ccastinf - Ccast) / tauCcast
  i_Cat = gCat * 4 * Vmt * F^2 / (R * T) * (Cass * exp(2 * Vmt * F / (R * T)) - 0.341 * Cat) / (exp(2 * Vmt * F / (R * T)) - 1) * Co * ((0.9 + Ccast / 10) * C1 + (0.1 - Ccast / 10) * C2)
Component i_Ktos
  i_Ktos = gKtos * rs * (0.886 * ss + 0.114 * sss) * (Vms - E_Ks)
  E_Ks = ln(Ke / Ki) * R * T / F
Component i_Ktos_rs_gate
  values: rs = 0.00221693
  rinfs = 1 / (1 + exp((Vms + 10.6) / (-11.42)))
  taurs = 1 / (45.16 * exp(0.03577 * (Vms + 50)) + 98.9 * exp((-0.1) * (Vms + 38)))
  d(rs)/dtime = (rinfs - rs) / taurs
Component i_Ktos_ss_gate
  values: ss = 0.625976
  sinfs = 1 / (1 + exp((Vms + 45.3) / 6.8841))
  tauss = 0.35 * exp(-(0.0666 * (Vms + 70))^2) + 0.035
  d(ss)/dtime = (sinfs - ss) / tauss
Component i_Ktos_sss_gate
  values: sss = 0.168549
  ssinfs = 1 / (1 + exp((Vms + 45.3) / 6.8841))
  tausss = 3.7 * exp(-(0.0333 * (Vms + 70))^2) + 0.035
  d(sss)/dtime = (ssinfs - sss) / tausss
Component i_Ktot
  E_Kt = ln(Kt / Ki) * R * T / F
  i_Ktot = gKtot * rt * (0.886 * st + 0.114 * sst) * (Vmt - E_Kt)
Component i_Ktot_rt_gate
  values: rt = 0.00221693
  rinft = 1 / (1 + exp((Vmt + 10.6) / (-11.42)))
  taurt = 1 / (45.16 * exp(0.03577 * (Vmt + 50)) + 98.9 * exp((-0.1) * (Vmt + 38)))
  d(rt)/dtime = (rinft - rt) / taurt
Component i_Ktot_st_gate
  values: st = 0.625978
  sinft = 1 / (1 + exp((Vmt + 45.3) / 6.8841))
  taust = 0.35 * exp(-(0.0666 * (Vmt + 70))^2) + 0.035
  d(st)/dtime = (sinft - st) / taust
Component i_Ktot_sst_gate
  values: sst = 0.168527
  ssinft = 1 / (1 + exp((Vmt + 45.3) / 6.8841))
  tausst = 3.7 * exp(-(0.0333 * (Vmt + 70))^2) + 0.035
  d(sst)/dtime = (ssinft - sst) / tausst
Component i_Ksts
  i_Ksts = gKsts * rsts * ssts * (Vms - E_Ks)
Component i_Ksts_rsts_gate
  values: rsts = 0.00294085
  rstinfs = 1 / (1 + exp((-(Vms + 11.5)) / 11.82))
  taursts = 10 / (45.16 * exp(0.03577 * (Vms + 50)) + 98.9 * exp((-0.1) * (Vms + 38)))
  d(rsts)/dtime = (rstinfs - rsts) / taursts
Component i_Ksts_ssts_gate
  values: ssts = 0.243514, taussts = 2.1 second
  sstinfs = 1 / (1 + exp((Vms + 87.5) / 10.3))
  d(ssts)/dtime = (sstinfs - ssts) / taussts
Component i_Kstt
  i_Kstt = gKstt * rstt * sstt * (Vmt - E_Kt)
Component i_Kstt_rstt_gate
  values: rstt = 0.00294085
  rstinft = 1 / (1 + exp((-(Vmt + 11.5)) / 11.82))
  taurstt = 10 / (45.16 * exp(0.03577 * (Vmt + 50)) + 98.9 * exp((-0.1) * (Vmt + 38)))
  d(rstt)/dtime = (rstinft - rstt) / taurstt
Component i_Kstt_sstt_gate
  values: sstt = 0.243514, tausstt = 2.1 second
  sstinft = 1 / (1 + exp((Vmt + 87.5) / 10.3))
  d(sstt)/dtime = (sstinft - sstt) / tausstt
Component i_Kfs
  i_Kfs = gKfs * qs * (0.2 * (Vms - E_Nas) + 0.8 * (Vms - E_Ks))
Component i_Kfs_qs_gate
  values: qs = 0.00238793
  qinfs = 1 / (1 + exp((Vms + 138.6) / 10.48))
  tauqs = 1 / (0.11885 * exp((Vms + 80) / 28.37) + 0.5623 * exp((-(Vms + 80)) / 14.19))
  d(qs)/dtime = (qinfs - qs) / tauqs
Component i_Kft
  i_Kft = gKft * qt * (0.2 * (Vmt - E_Nat) + 0.8 * (Vmt - E_Kt))
Component i_Kft_qt_gate
  values: qt = 0.00238786
  qinft = 1 / (1 + exp((Vmt + 138.6) / 10.48))
  tauqt = 1 / (0.11885 * exp((Vmt + 80) / 28.37) + 0.5623 * exp((-(Vmt + 80)) / 14.19))
  d(qt)/dtime = (qinft - qt) / tauqt
Component i_K1s
  i_K1s = gK1s * (Vms - E_Ks - 1.73) / (1 + exp(1.613 * F / (R * T) * (Vms - E_Ks - 1.73)) * (1 + exp((Ke - 0.9988) / (-0.124))))
Component i_K1t
  i_K1t = gK1t * (Vmt - E_Kt - 1.73) / (1 + exp(1.613 * F / (R * T) * (Vmt - E_Kt - 1.73)) * (1 + exp((Kt - 0.9988) / (-0.124))))
Component i_Nabs
  i_Nabs = gNabs * (Vms - E_Nas)
Component i_Nabt
  i_Nabt = gNabt * (Vmt - E_Nat)
Component i_Cabs
  i_Cabs = gCabs * (Vms - E_Cas)
Component i_Cabt
  i_Cabt = gCabt * (Vmt - E_Cat)
Component i_Kbs
  i_Kbs = gKbs * (Vms - E_Ks)
Component i_Kbt
  i_Kbt = gKbt * (Vmt - E_Kt)
Component i_NaCas
  i_NaCas = i_NaCa_maxs * (exp(0.0187 * Vms) * Nai^3 * Cae - exp((-0.0187) * Vms) * Nae^3 * Cai) / (1 + 0.0001 * (Nae^3 * Cai + Nai^3 * Cae))
Component i_NaCat
  i_NaCat = i_NaCa_maxt * (exp(0.0187 * Vmt) * Nai^3 * Cat - exp((-0.0187) * Vmt) * Nat^3 * Cai) / (1 + 0.0001 * (Nat^3 * Cai + Nai^3 * Cat))
Component i_NaKs
  i_NaKs = i_NaK_maxs / (1 + 0.1245 * exp((-0.1) * Vms * F / (R * T)) + 0.0365 * 1 / 7 * (exp(Nae / 67.3) - 1) * exp((-Vms) * F / (R * T))) * 1 / (1 + (10 / Nai)^1.5) * Ke / (Ke + 1.5)
Component i_NaKt
  i_NaKt = i_NaK_maxt / (1 + 0.1245 * exp((-0.1) * Vmt * F / (R * T)) + 0.0365 * 1 / 7 * (exp(Nat / 67.3) - 1) * exp((-Vmt) * F / (R * T))) * 1 / (1 + (10 / Nai)^1.5) * Kt / (Kt + 1.5)
Component i_pCas
  i_pCas = i_pCa_maxs * Cai / (0.0004 + Cai)
Component i_pCat
  i_pCat = i_pCa_maxt * Cai / (0.0004 + Cai)
Component t_tubular_ion_fluxes
  values: tauNa = 0.15 second, tauCa = 0.5 second, tauK = 0.15 second
  JteNa = 1 * Vt / tauNa * (Nat - Nae)
  JteCa = 1 * Vt / tauCa * (Cat - Cae)
  JteK = 1 * Vt / tauK * (Kt - Ke)
Component JCaSRup
  JCaSRup = 1 * Vmyo * (0.04 * 10 * (Cai / 0.000168)^1.2 - 0.9 * CaSRup / 3.29) / (1 + (Cai / 0.000168)^1.2 + CaSRup / 3.29)
Component Jtr
  values: tautr = 0.03448 second
  Jtr = 1 * VSRrel / tautr * (CaSRup - CaSRrel)
Component JCaSRrel
  values: kam = 576 per second, kbm = 1930 per second, kcp = 18 per second, kcm = 0.8 per second, F1 = 0.146123, F2 = 0.0010496, F3 = 9.42144e-08, F4 = 0.85283
  JCaSRrel = 1800 * VSRrel * (F2 + F3) * (CaSRrel - Cass)
  kap = 1.215e+13
  kbp = 4.05e+09
  d(F1)/dtime = F2 * kam - F1 * kap * Cass^4
  d(F2)/dtime = F1 * kap * Cass^4 + F3 * kbm + F4 * kcm - F2 * (kam + kbp * Cass^3 + kcp)
  d(F3)/dtime = F2 * kbp * Cass^3 - F3 * kbm
  d(F4)/dtime = F2 * kcp - F4 * kcm
Component JCad
  values: taud = 0.003125 second
  JCad = 1 * (Cass - Cai) * Vmyo / taud
Component CaSRup
  values: CaSRup = 1.53744 millimolar
  d(CaSRup)/dtime = (JCaSRup - Jtr) / (1 * VSRup)
Component CaSRrel
  values: CaSRrel = 1.33579 millimolar
  d(CaSRrel)/dtime = 1 / (1 + 15 * 0.8 / (0.8 + CaSRrel)^2) * (Jtr - JCaSRrel) / VSRrel
Component ion_concentrations
  values: Nai = 19.4266 millimolar, Cai = 0.000228473 millimolar, Ki = 124.944 millimolar, Nat = 139.982 millimolar, Cat = 1.19064 millimolar, Kt = 5.34503 millimolar, Cass = 0.000349387 millimolar, BTRH = 0.991215 millimolar, BTRL = 0.0199258 millimolar
  dBTRH = 20000 * Cai * (1 - BTRH) - 0.07 * BTRH
  d(BTRH)/dtime = dBTRH
  dBTRL = 40000 * Cai * (1 - BTRL) - BTRL * 40
  d(BTRL)/dtime = dBTRL
  d(Cass)/dtime = 1 / (1 + 0.05 * 0.00238 / (0.00238 + Cass)^2) * ((-(i_Cas + i_Cat)) / (2 * F * Vd) + 1 * JCaSRrel / Vd - 1 * JCad / Vd)
  d(Cai)/dtime = 1 / (1 + 0.05 * 0.00238 / (0.00238 + Cai)^2) * (((-2) * (i_NaCas + i_NaCat) + i_Cabs + i_Cabt + i_pCas + i_pCat) / ((-2) * F * Vmyo) + 1 * (JCad - JCaSRup) / Vmyo - dBTRH * 0.14 - dBTRL * 0.07)
  d(Nai)/dtime = (-(i_Nas + i_Nat + i_Nabs + i_Nabt + 3 * i_NaCas + 3 * i_NaCat + 3 * i_NaKs + 3 * i_NaKt)) / (F * Vmyo)
  d(Ki)/dtime = (-(-i_Stim + i_Kfs + i_Kft + i_Ksts + i_Kstt + i_K1s + i_K1t + i_Kbs + i_Kbt - 2 * i_NaKs - 2 * i_NaKt + i_Ktos + i_Ktot)) / (F * Vmyo)
  d(Nat)/dtime = ((i_Nat + i_Nabt + 3 * i_NaCat + 3 * i_NaKt) / F - 1 * JteNa) / Vt
  d(Cat)/dtime = (((-2) * i_NaCat + i_Cat + i_Cabt + i_pCat) / (2 * F) - 1 * JteCa) / Vt
  d(Kt)/dtime = ((i_Kft + i_Kstt + i_K1t + i_Kbt - 2 * i_NaKt + i_Ktot) / F - 1 * JteK) / Vt
Component Vms
  values: Vms = -80.3702 millivolt
  d(Vms)/dtime = 1000 * (i_Stim + i_circ - (i_Nas + i_Cas + i_Ktos + i_Ksts + i_Kfs + i_K1s + i_Nabs + i_Cabs + i_Kbs + i_NaKs + i_NaCas + i_pCas)) / Cms
Component Vmt
  values: Vmt = -80.3702 millivolt
  d(Vmt)/dtime = 1000 * (-(i_circ + i_Nat + i_Cat + i_Ktot + i_Kstt + i_Kft + i_K1t + i_Nabt + i_Cabt + i_Kbt + i_NaKt + i_NaCat + i_pCat)) / Cmt